(-)-Maackiain-3-O-glucosyl-6''-O-malonate (cpd14948) in ModelSEED biochemistry

formula C25H23O13, charge -1, mass 531.0; SMILES O=C([O-])CC(=O)OC[C@H]1O[C@@H](Oc2ccc3c(c2)OC[C@H]2c4cc5c(cc4O[C@@H]32)OCO5)[C@H](O)[C@@H](O)[C@@H]1O; InChIKey ZHXRWFOBROFZAC-LVYGOKBNSA-M

KEGG C16231

Formed in:
- Malonyl-CoA + Trifolirhizin <=> CoA + (-)-Maackiain-3-O-glucosyl-6''-O-malonate (rxn07568, EC 2.3.1.115)
- Trifolirhizin => (-)-Maackiain-3-O-glucosyl-6''-O-malonate (rxn07569)